IGKV1-12: pathway-derived functional interactions
Reactome functional interaction network. Organism: Homo sapiens.

- IGKV1-12 acts on [catalysis, same complex, shared input] VAV2, VAV3.
- IGKV1-12 acts on [catalysis] C2, C4A, C4B, GAB2, GRAP2, ITK, LAT, LAT2, LCP2, PRKCQ, RAC1, SHC1, TEC.
- IGKV1-12 acts on and is acted on by [activation, catalysis, same complex, shared input] C1QA, C1QB, C1QC.
- IGKV1-12 acts on and is acted on by [catalysis, same complex, shared input] BLNK, BTK, CD247, CD3G, CD79A, CD79B, FCGR1A, FCGR2A, FCGR3A, GRB2, IGHD, IGHG1, IGHG2, IGHG3, IGHG4, IGHM, IGHV, IGHV1-2, IGHV1-46, IGHV1-69, IGHV2-5, IGHV2-70, IGHV3-11, IGHV3-13, IGHV3-23, IGHV3-30, IGHV3-33, IGHV3-48, IGHV3-53, IGHV3-7, IGHV3-9, IGHV4-34, IGHV4-39, IGHV4-59, IGHV7-81, IGKC, NCK1, PLCG1, PLCG2, SH3KBP1, SOS1, VAV1.
- IGKV1-12 acts on and is acted on by [catalysis, shared input] IGKV1-16, IGKV1-17, IGKV1-33, IGKV1-39, IGKV1-5, IGKV1D-12, IGKV1D-16, IGKV2-29, IGKV2-30, IGKV2D-28, IGKV2D-30, IGKV2D-40, IGKV3-11, IGKV3-15, IGKV3-20, IGKV3D-20, IGKV4-1, IGKV5-2, IGLC1, IGLC2, IGLC3, IGLC6, IGLC7, IGLV, IGLV1-40, IGLV1-44, IGLV1-47, IGLV1-51, IGLV2-11, IGLV2-14, IGLV2-23, IGLV2-8, IGLV3-1, IGLV3-19, IGLV3-21, IGLV3-25, IGLV3-27, IGLV6-57, IGLV7-43, V1-11, V1-13, V1-16, V1-20, V1-3, V1-5, V1-7, V1-9, V2-11, V2-15, V2-17, V2-19, V2-8, V3-2, V3-3, V3-4, V4-1, V4-2, V4-6, V5-1, V5-4, V5-6.
- IGKV1-12 inhibits (-) and is acted on by [catalysis, inhibition, same complex] LYN.
- IGKV1-12 inhibits (-) and is acted on by [catalysis, inhibition] BLK, FYN.
- IGKV1-12 is acted on by [activation] CRP.
- IGKV1-12 is acted on by [catalysis, inhibition, same complex, shared input] SYK.
- IGKV1-12 is acted on by [catalysis] FGR, HCK, SRC, YES1.
- IGKV1-12 is functionally linked, without direction, to [same complex, same reaction, shared input] CD22, PTPN6.
- IGKV1-12 is functionally linked, without direction, to [same complex, shared input] CRK, DOCK1, ELMO1, ELMO2, FCAMR, FCER1A, FCER1G, FCGR2B, MS4A2, PIK3CA, PIK3CB, PIK3R1, PIK3R2, SERPING1.
- IGKV1-12 is functionally linked, without direction, to [same complex] AMBP, C1R, C1S, IGHA1, IGHA2, IGHE, JCHAIN.
- IGKV1-12 is functionally linked, without direction, to [shared input] ACTR2, ACTR3, ARPC1A, ARPC1B, ARPC2, ARPC3, ARPC4, ARPC5, MYH2, MYO1C.